Data on one enzyme class from the literature (BRENDA) (part 1 of 2)
Reaction: Cleavage of cis-1,4-polyisoprene polymers into a mixture of compounds, including a C20 compound ((4Z,8Z,12Z,16Z,20Z,24Z)-4,8,12,16,20,24-hexamethyl-28-oxononacosa-4,8,12,16,20,24-hexaenal), a C25 compound ((4Z,8Z,12Z,16Z,20Z)-4,8,12,16,20-pentamethyl-24-oxopentacosa-4,8,12,16,20-pentaenal), a C30 compound ((4Z,8Z,12Z,16Z)-4,8,12,16-tetramethyl-20-oxohenicosa-4,8,12,16-tetraenal), and larger isoprenologes such as C35, C40, C45, and higher analogues

Braaz, R.; Armbruster, W.; Jendrossek, D. Heme-dependent rubber oxygenase RoxA of Xanthomonas sp. cleaves the carbon backbone of poly(cis-1,4-Isoprene) by a dioxygenase mechanism (2005), Appl. Environ. Microbiol., 71, 2473-2478 .
Organisms: Xanthomonas sp. 35Y
Substrates and products: poly(cis-1,4-isoprene) + O2 -> (4Z,8Z)-4,8-dimethyl-12-oxotrideca-4,8-dienal (12-oxo-4,8-dimethyltrideca-4,8-diene-1-al is the main cleavage product in the absence of (18)O-compounds. Incorporation of one (18)O atom in 12-oxo-4,8-dimethyltrideca-4,8-diene-1-al is found if the cleavage reaction is performed in the presence of (18)O2 and H2(16)O. Incubation of poly(cis-1,4-isoprene) (with RoxA) or of isolated unlabeled 12-oxo-4,8-dimethyltrideca-4,8-diene-1-al (without RoxA) with H2(18)O in the presence of (16)O2 indicates that the carbonyl oxygen atoms of 12-oxo-4,8-dimethyltrideca-4,8-diene-1-al is significantly exchanged with oxygen atoms derived from water. The isotope exchange is avoided by simultaneous enzymatic reduction of both carbonyl functions of 12-Oxo-4,8-dimethyltrideca-4,8-diene-1-al to the corresponding dialcohol 12-hydroxy-4,8-dimethyltrideca-4,8-diene-1-ol during RoxA-mediated in vitro cleavage of poly(cis-1,4-isoprene)); rubber latex + O2 -> (4Z,8Z)-4,8-dimethyl-12-oxotrideca-4,8-dienal (RoxA cleaves rubber by a dioxygenase mechanism)
Cofactors: heme (the enzyme contains 2 mol of heme per mol of RoxA)
pH optimum: 7 (assay at)
Temperature optimum: 40 °C (assay at)

Birke, J.; Jendrossek, D. Rubber oxygenase and latex clearing protein cleave rubber to different products and use different cleavage mechanisms (2014), Appl. Environ. Microbiol., 80, 5012-5020 .
Organisms: Streptomyces sp. K30
Substrates and products: cis-1,4-polyisoprene + O2 -> ? (Lcp degrades polyisoprene via endo-type cleavage to tetra-C20 and higher oligo-isoprenoids with aldehyde and keto end groups)
Cofactors: no indication for the presence of iron, other metals, or cofactors in Lcp
Metals and ions: no indication for the presence of iron, other metals, or cofactors in Lcp
Inhibitors (-): alpha-tocopherol (1 mM, 40% inhibition); ascorbate (1 mM, 20% inhibition); carotene (1 mM, 40% inhibition); diethyldithiocarbamate (1 mM, 50% inhibition); dithiothreitol (10 mM, 90% inhibition); EDTA (1 mM, 30% inhibition); ethanol (5%, 10% inhibition); imidazole (inhibits by 35% and 85% at 1 mM and 10 mM); Phenanthroline (1 mM, 10% inhibition); SDS (0.1%, complete inhibition); squalene (1 mM, 10% inhibition)
Localisation: extracellular
Subunits: x * 40000, SDS-PAGE
Molecular weight: 40000 Da (SDS-PAGE)
Thermal stability: 23 °C (Lcp activity decreases by incubation at 23°C by 70% within the 22 h of incubation time); 37 °C (Lcp activity decreases by incubation at 37°C by 80% within the 22 h of incubation time)
Storage: almost stable during storage on ice
Cloning: expression of Lcp of Streptomyces sp. K30 in a DELTAroxA background of Xanthomonas sp. strain 35Y

Birke, J.; Röther, W.; Jendrossek, D. Latex clearing protein (Lcp) of Streptomyces sp. strain K30 is a b-type cytochrome and differs from rubber oxygenase A (RoxA) in its biophysical properties (2015), Appl. Environ. Microbiol., 81, 3793-3799 .
Organisms: Streptomyces sp. K30
Substrates and products: cis-1,4-polyisoprene + O2 -> ?
Cofactors: heme (the enzyme is a member of the b-type cytochrome family)
Metals and ions: Fe3+ (purified Lcp contains an oxidized heme-Fe3+)
Inhibitors (-): 1,10-phenanthroline (1 mM, 20% inhibition); diethyldithiocarbamate (1 mM, 56% inhibition); Diethylthiocarbamate (1 mM, 56% inhibition); Dithionite (1 mM, 15% inhibition); ethyl xanthogenate (1 mM, 7% inhibition); imidazole (1 mM, 48% inhibition)
Specific activity: 1.5 µmol/min/mg (23°C. pH 7.0); 4.6 µmol/min/mg (37°C, pH 7.0)
Subunits: x * 48000, SDS-PAGE
Molecular weight: 48000 Da (SDS-PAGE)
Thermal stability: 61.5 °C (melting point)
Cloning: expression in Escherichia coli

Birke, J.; Röther, W.; Jendrossek, D. RoxB is a novel type of rubber oxygenase that combines properties of rubber oxygenase RoxA and latex clearing protein (Lcp) (2017), Appl. Environ. Microbiol., 83, e00721 .
Organisms: Xanthomonas sp.
Substrates and products: cis-1,4-polyisoprene + n O2 -> ?
Cofactors: heme (presence of 2 c-type hemes, presence of two c-type heme binding motifs (C192HAC195H and C391ASC394H))
Inhibitors (-): Diethyl dithiocarbamate; imidazole; not inhibitory: EDTA up to 10 mM, carbon monoxide; Pyridine; SDS (partial inhibition)
Specific activity: 4.5 µmol/min/mg (pH 7.0, 23°C); 5.7 µmol/min/mg (pH 7.0, 30°C); 6.4 µmol/min/mg (pH 7.0, 37°C)
Function: physiological function (synergistic effect of the simultaneous presence of RoxAXsp and RoxBXsp on the efficiency of polyisoprene cleavage)
Expression: up-regulated (expression is upregulated during growth on polyisoprene)
Post-translational modification: proteolytic modification (calculated molecular mass is 73800 Da for precursor protein, and 70300 Da for mature protein)
Subunits: x * 73800, calculated for precursor protein, x * 70300, calculated for mature protein, x * 70300, SDS-PAGE
pH range: 6-8
Application: degradation (enzyme exerts a synergistic effect on the efficiency of polyisoprene cleavage by rubber oxidase RoxA, EC 1.13.11.85)

Ibrahim, E.M.; Arenskoetter, M.; Luftmann, H.; Steinbuechel, A. Identification of poly(cis-1,4-Isoprene) degradation intermediates during growth of moderately thermophilic actinomycetes on rubber and cloning of a functional lcp homologue from Nocardia farcinica strain E1 (2006), Appl. Environ. Microbiol., 72, 3375-3382 .
Organisms: Nocardia farcinica, Nocardia farcinica E1
Natural substrates and products: cis-1,4-polyisoprene + O2 -> ? (the enzyme is involved in rubber degradation) [Nocardia farcinica, Nocardia farcinica E1]
Substrates and products: cis-1,4-polyisoprene + O2 -> ? [Nocardia farcinica, Nocardia farcinica E1]
Function: metabolism (the enzyme is involved in rubber degradation) [Nocardia farcinica]
Cloning: extression in Streptomyces lividans TK23 [Nocardia farcinica]

Yikmis, M.; Arenskoetter, M.; Rose, K.; Lange, N.; Wernsmann, H.; Wiefel, L.; Steinbuechel, A. Secretion and transcriptional regulation of the latex-clearing protein, Lcp, by the rubber-degrading bacterium Streptomyces sp. strain K30 (2008), Appl. Environ. Microbiol., 74, 5373-5382 .
Organisms: Streptomyces sp. K30
Function: metabolism (the enzyme is involved in degradation of rubber)
Expression: up-regulated (basal expression of Lcp in glucose-grown cells. Transcription of lcp is induced in the presence of poly(cis-1,4-isoprene). Expression of lcp at a low level is required for sensing the polymer in the medium. Rubber degradation products may then induce the transcription of genes coding for enzymes catalyzing the later steps of poly(cis-1,4-isoprene) degradation and the transcription of lcp itself)

Hiessl, S.; Schuldes, J.; Thuermer, A.; Halbsguth, T.; Broeker, D.; Angelov, A.; Liebl, W.; Daniel, R.; Steinbuechel, A. Involvement of two latex-clearing proteins during rubber degradation and insights into the subsequent degradation pathway revealed by the genome sequence of Gordonia polyisoprenivorans strain VH2 (2012), Appl. Environ. Microbiol., 78, 2874-2887 .
Organisms: Gordonia polyisoprenivorans, Gordonia polyisoprenivorans VH2
Natural substrates and products: cis-1,4-polyisoprene + O2 -> ? (the enzyme is essential for the microbial utilization of rubber) [Gordonia polyisoprenivorans, Gordonia polyisoprenivorans VH2]
Substrates and products: cis-1,4-polyisoprene + O2 -> ? [Gordonia polyisoprenivorans, Gordonia polyisoprenivorans VH2]
Function: malfunction (after deletion of lcp2VH2 in the lcp1VH2 deletion mutant strain M71, the resulting double mutant strain C15 loses its ability to grow with cis-1,4-polyisoprene as the sole carbon source. A lcp2VH2 single-deletion mutant exhibits growth behavior on cis-1,4-polyisoprene very similar to that of the lcp1VH2 single-deletion mutant strain M71. Either of the two Lcp-encoding genes allows adhesive growth of Gordonia polyisoprenivorans strain VH2 on rubber) [Gordonia polyisoprenivorans]; metabolism (the enzyme is essential for the microbial utilization of rubber) [Gordonia polyisoprenivorans]

Roether, W.; Austen, S.; Birke, J.; Jendrossek, D. Cleavage of rubber by the latex clearing protein (Lcp) of Streptomyces sp. strain K30 molecular insights (2016), Appl. Environ. Microbiol., 82, 6593-6602 .
Organisms: Streptomyces sp. K30
Natural substrates and products: cis-1,4-polyisoprene + O2 -> ?
Substrates and products: cis-1,4-polyisoprene + O2 -> ? (the three DUF2236 domain-specific residues (R164, T168, and H198) and two conserved arginines (R195 and R202) are essential for activity, stability, and/or incorporation of the heme cofactor in the enzyme)
Cofactors: heme (heme b cytochrome)
Localisation: extracellular
Variants: H198A (mutant protein is stable, contains no heme group and is inactive); H203A (mutant enzyme reveals wild-type properties); H232A (mutant enzyme reveals wild-type properties); H259A (mutant enzyme reveals wild-type properties); H266A (mutant enzyme reveals wild-type properties); R164A (mutant protein is stable and contains a heme group but is inactive); R195A (mutant enzyme is colorless and instable); R202A (mutant enzyme is colorless and instable); T168A (mutant protein is stable and contains a heme group but is inactive)

Birke, J.; Roether, W.; Jendrossek, D. RoxB Is a Novel Type of Rubber Oxygenase That Combines Properties of Rubber Oxygenase RoxA and Latex Clearing Protein (Lcp) (2017), Appl. Environ. Microbiol., 83, e00721-17 .
Organisms: Xanthomonas sp. 35Y
Substrates and products: poly(cis-1,4-isoprene) + O2 -> (4Z,8Z,12Z,16Z,20Z,24Z)-4,8,12,16,20,24-hexamethyl-28-oxononacosa-4,8,12,16,20,24-hexaenal + (4Z,8Z,12Z,16Z,20Z)-4,8,12,16,20-pentamethyl-24-oxopentacosa-4,8,12,16,20-pentaenal + (4Z,8Z,12Z,16Z)-4,8,12,16-tetramethyl-20-oxohenicosa-4,8,12,16-tetraenal + ? (the enzyme cleaves cis-1,4-polyisoprene polymers into a mixture of C20, C25, and higher oligo-isoprenoids with terminal aldehyde and keto groups were identified)
Cofactors: heme (2 c-type hemes); heme (2 c-type hemes. Both heme sites of RoxB are present in an oxidized Fe3+ form)
Inhibitors (-): CO (oxygen consumption by RoxB is inhibited when carbon monoxide is added to an ongoing polyisoprene cleavage reaction); diethyldithiocarbamate; imidazole (binding of this compounds to the active heme site inhibits the enzyme); the use of 1 or 10 mM EDTA has no effect on the rubber-cleaving activity of RoxB; Pyridine (binding of this compounds to the active heme site inhibits the enzyme); SDS
Specific activity: 4.5 µmol/min/mg (23°C, pH and temperature not specified in the publication); 5.7 µmol/min/mg (30°C, pH and temperature not specified in the publication); 6.4 µmol/min/mg (37°C, pH and temperature not specified in the publication)
Function: metabolism (the synergistic effect of the simultaneous presence of RoxA35Y and RoxB35Y enables the organism to convert rubber extracellularly at high efficiency to just one cleavage product of defined length ((4Z,8Z)-4,8-dimethyl-12-oxotrideca-4,8-dienal) that can be taken up by only one transport protein and can be used as a source of carbon and energy)
Expression: up-regulated (expression of the roxA gene is upregulated during growth on polyisoprene)
Post-translational modification: proteolytic modification (the preprotein has a MW of 73800 Da, the mature protein has MW of 71500 Da)
Molecular weight: 70300 Da
pH optimum: 6-8
pH range: 5-9 (pH 5.0: about 80% of maximal activity, pH 9.0: about 70% of maximal activity)

Birke, J.; Roether, W.; Jendrossek, D. Rhizobacter gummiphilus NS21 has two rubber oxygenases (RoxA and RoxB) acting synergistically in rubber utilisation (2018), Appl. Microbiol. Biotechnol., 102, 10245-10257 .
Organisms: Rhizobacter gummiphilus, Rhizobacter gummiphilus NS21
Natural substrates and products: cis-1,4-polyisoprene + O2 -> ? (Gram-negative rubber-degrading bacteria generally utilise two synergistically acting rubber oxygenases (RoxA/RoxB) for efficient cleavage of polyisoprene to (4Z,8Z)-4,8-dimethyl-12-oxotrideca-4,8-dienal) [Rhizobacter gummiphilus, Rhizobacter gummiphilus NS21]
Substrates and products: cis-1,4-polyisoprene + O2 -> ? [Rhizobacter gummiphilus, Rhizobacter gummiphilus NS21]
Specific activity: 4.8 µmol/min/mg (23°C, pH not specified in the publication) [Rhizobacter gummiphilus]
Function: malfunction (Gram-negative rubber-degrading bacteria generally utilise two synergistically acting rubber oxygenases (RoxA/RoxB) for efficient cleavage of polyisoprene to (4Z,8Z)-4,8-dimethyl-12-oxotrideca-4,8-dienal) [Rhizobacter gummiphilus]
Subunits: x * 70800, mature protein, SDS-PAGE [Rhizobacter gummiphilus]
Molecular weight: 70800 Da (mature protein, SDS-PAGE) [Rhizobacter gummiphilus]; 74000 Da (preprotein, SDS-PAGE) [Rhizobacter gummiphilus]
Cloning: expressed in a DELTAroxA35Y/DELTAroxB35Y background of Steroidobacter cummioxidans 35Y [Rhizobacter gummiphilus]

Jendrossek, D.; Birke, J. Rubber oxygenases (2019), Appl. Microbiol. Biotechnol., 103, 125-142 .
Organisms: Gordonia polyisoprenivorans, Gordonia polyisoprenivorans VH2, Nocardia farcinica, Nocardia farcinica NVL3, Rhizobacter gummiphilus, Rhizobacter gummiphilus NS21, Rhodococcus rhodochrous, Rhodococcus rhodochrous RPK1, Streptomyces sp. K30
Natural substrates and products: cis-1,4-polyisoprene + n O2 -> ? (the enzyme cleaves polyisoprene randomly to a mixture of oligoisoprenoids (C20 to around C65 oligoisoprenoids) with terminal keto and aldehyde group) [Rhodococcus rhodochrous, Nocardia farcinica, Gordonia polyisoprenivorans, Streptomyces sp. K30, Nocardia farcinica NVL3, Rhodococcus rhodochrous RPK1, Gordonia polyisoprenivorans VH2]
Substrates and products: the enzyme has no peroxidase activity [Rhodococcus rhodochrous, Nocardia farcinica, Gordonia polyisoprenivorans, Streptomyces sp. K30, Nocardia farcinica NVL3, Rhodococcus rhodochrous RPK1, Gordonia polyisoprenivorans VH2]; poly(cis-1,4-isoprene) + O2 -> ? [Rhizobacter gummiphilus, Rhizobacter gummiphilus NS21]; rubber + O2 -> ? (RoxB cleaves rubber in an endotype reaction) [Rhizobacter gummiphilus, Rhizobacter gummiphilus NS21]
Cofactors: heme (heme-containing enzyme) [Rhizobacter gummiphilus]; heme (b-type monoheme protein) [Rhodococcus rhodochrous, Nocardia farcinica, Gordonia polyisoprenivorans, Streptomyces sp. K30]
Function: metabolism (the synergistic action of the two rubber oxygenases RoxANS21 and RoxBNS21 enables the species to grow on polyisoprene latex as the sole source of carbon and energy) [Rhizobacter gummiphilus]
Post-translational modification: proteolytic modification (the preprotein has a MW of 74000 Da, the mature protein has MW of 70800 Da) [Rhizobacter gummiphilus]
Molecular weight: 70800 Da (mature protein) [Rhizobacter gummiphilus]; 74000 Da (preprotein) [Rhizobacter gummiphilus]

Watcharakul, S.; Roether, W.; Birke, J.; Umsakul, K.; Hodgson, B.; Jendrossek, D. Biochemical and spectroscopic characterization of purified Latex Clearing Protein (Lcp) from newly isolated rubber degrading Rhodococcus rhodochrous strain RPK1 reveals novel properties of Lcp (2016), BMC Microbiol., 16, 92 .
Organisms: Rhodococcus rhodochrous, Rhodococcus rhodochrous RPK1
Substrates and products: poly(cis-1,4-isoprene) + O2 -> ? (the enzyme degrades poly(1,4-cis-isoprene) to a mixture of oligoisoprene molecules with terminal keto and aldehyde groups) [Rhodococcus rhodochrous, Rhodococcus rhodochrous RPK1]
Cofactors: heme (presence of one b-type haem in LcpRr as a co-factor is confirmed by metal analysis, solvent extraction, bipyridyl assay and detection of haem-b specific m/z values via mass-spectrometry) [Rhodococcus rhodochrous]
Inhibitors (-): Diethyl dithiocarbamate (82 % inhibition. No effect on the UV(vis) spectrum of the enzyme and this excludes a direct effect of the inhibitor at the heme site) [Rhodococcus rhodochrous]; carbon monoxide has no inhibitory effect on the polyisoprene cleavage [Rhodococcus rhodochrous]
Specific activity: 0.9 µmol/min/mg (23°C, pH 8.0) [Rhodococcus rhodochrous]; 3.1 µmol/min/mg (30°C, pH 8.0) [Rhodococcus rhodochrous]
Post-translational modification: proteolytic modification (the preprotein has a MW of 45200 Da, the mature protein has MW of 42200 Da) [Rhodococcus rhodochrous]
Molecular weight: 42200 Da (mature protein, SDS-PAGE) [Rhodococcus rhodochrous]; 45200 Da (preprotein, SDS-PAGE) [Rhodococcus rhodochrous]
pH optimum: 8 [Rhodococcus rhodochrous]
Cloning: expression in Escherichia coli [Rhodococcus rhodochrous]

Jendrossek, D.; Reinhardt, S. Sequence analysis of a gene product synthesized by Xanthomonas sp. during growth on natural rubber latex (2003), FEMS Microbiol. Lett., 224, 61-65 .
Organisms: Xanthomonas sp.
Localisation: extracellular
Subunits: x * 70000, SDS-PAGE
Molecular weight: 70000 Da (SDS-PAGE)

Linh, D.V.; Huong, N.L.; Tabata, M.; Imai, S.; Iijima, S.; Kasai, D.; Anh, T.K.; Fukuda, M. Characterization and functional expression of a rubber degradation gene of a Nocardia degrader from a rubber-processing factory (2017), J. Biosci. Bioeng., 123, 412-418 .
Organisms: Nocardia farcinica, Nocardia farcinica DSM 43665T
Natural substrates and products: cis-1,4-polyisoprene + O2 -> ? (the enzyme is involved in rubber degradation) [Nocardia farcinica, Nocardia farcinica DSM 43665T]
Substrates and products: cis-1,4-polyisoprene + O2 -> ? [Nocardia farcinica, Nocardia farcinica DSM 43665T]
Function: malfunction (the enzyme is involved in rubber degradation) [Nocardia farcinica]
Expression: up-regulated (strong transcriptional induction of the lcp gene in NVL3 in the presence of synthetic poly(cis-1,4-isoprene)) [Nocardia farcinica]
Subunits: x * 46800, His-tagged enzyme, SDS-PAGE [Nocardia farcinica]
Molecular weight: 46800 Da (His-tagged enzyme, SDS-PAGE) [Nocardia farcinica]
Cloning: heterologous expression of the NVL3 lcp in Escherichia coli BL21(DE3) [Nocardia farcinica]

Roether, W.; Birke, J.; Grond, S.; Beltran, J.M.; Jendrossek, D. Production of functionalized oligo-isoprenoids by enzymatic cleavage of rubber (2017), Microb. Biotechnol., 10, 1426-1433 .
Organisms: Streptomyces sp. K30, Xanthomonas sp. 35Y
Natural substrates and products: cis-1,4-polyisoprene + n O2 -> ? (the enzyme produces a mixture of oligo-isoprenoids (C20, C25, C30 and higher oligo-isoprenoids)) [Streptomyces sp. K30, Xanthomonas sp. 35Y]; cis-1,4-polyisoprene + O2 -> ? [Streptomyces sp. K30, Xanthomonas sp. 35Y]
Cofactors: heme [Xanthomonas sp. 35Y]; heme (c-type diheme dioxygenase) [Streptomyces sp. K30]
Molecular weight: 40000 Da (gel filtration) [Xanthomonas sp. 35Y]; 70000 Da (gel filtration) [Streptomyces sp. K30]
Cloning: expression in Escherichia coli [Streptomyces sp. K30, Xanthomonas sp. 35Y]
Application: synthesis (production of functionalized oligo-isoprenoids by enzymatic cleavage of rubber. A method for the preparation of reactive oligo-isoprenoids that can be used to convert polyisoprene latex or rubber waste materials into value-added molecules, biofuels, polyurethanes or other polymers. Emulsions of polyisoprene (latex) are treated with RoxAXsp, RoxBXsp, LcpK30 or with combinations of the three proteins. The cleavage products are purified by solvent extraction and FPLC separation. All products have the same general structure with terminal functions (CHO-CH2- and -CH2-COCH3) but differ in the number of intact isoprene units in between) [Streptomyces sp. K30, Xanthomonas sp. 35Y]

Yikmis, M.; Steinbuechel, A. Importance of the latex-clearing protein (Lcp) for poly(cis-1,4-isoprene) rubber cleavage in Streptomyces sp. K30 (2012), MicrobiologyOpen, 1, 13-24 .
Organisms: Streptomyces sp. K30
Natural substrates and products: cis-1,4-polyisoprene + O2 -> ? (the enzyme is involved in the initial cleavage of poly(cis-1,4-isoprene))
Substrates and products: cis-1,4-polyisoprene + O2 -> ?
Function: malfunction (knock out lcp mutant exhibits reduced growth in liquid mineral salts media containing poly(cis-1,4-isoprene) as the sole carbon and energy source); metabolism (the enzyme is involved in the initial cleavage of poly(cis-1,4-isoprene))
Localisation: extracellular
Cloning: when Lcp from Streptomyces sp. strain K30 is heterologously expressed in strains TK23 and TK24 of Streptomyces lividans and a strain of Saccharopolyspora erythraea with plasmid pIJ6021::lcp, the recombinant strains acquire the ability to cleave synthetic poly(cis-1,4-isoprene)

Ilcu, L.; Roether, W.; Birke, J.; Brausemann, A.; Einsle, O.; Jendrossek, D. Structural and functional analysis of Latex clearing protein (Lcp) provides insight into the enzymatic cleavage of rubber (2017), Sci. Rep., 7, 6179 .
Organisms: Streptomyces sp. K30
Substrates and products: cis-1,4-polyisoprene + O2 -> ? (the enzyme acts as an endo-type dioxygenase producing C20 and higher oligo-isoprenoids that differ in the number of isoprene units but have the same terminal functions, CHO-CH2- and -CH2-COCH3)
Cofactors: cytochrome (b-type cytochrome. The haem group of LcpK30 is ligated to the polypeptide by a proximal histidine (His198) and by a lysine residue (Lys167) as the distal axial ligand)
Variants: K167A (specific activity of polyisoprene oxidation is reduced to 20%, the product spectrum is unchanged); K167H (specific activity of polyisoprene oxidation is reduced to 12%, the product spectrum is unchanged); R164A (mutant enzyme contains the heme cofactor, but shows no detectable activity); T168A (mutant enzyme contains the heme cofactor, but shows only 2% residual activity compared to the wild type)
pH optimum: 7 (assay at)
Temperature optimum: 22 °C (assay at)
Crystal structure: sitting-drop vapour diffusion method
Cloning: expression in Escherichia coli

Birke, J.; Jendrossek, D. Solimonas fluminis has an active latex-clearing protein (2019), Appl. Microbiol. Biotechnol., 103, 8229-8239 .
Organisms: Solimonas fluminis, Solimonas fluminis HR-BB
Natural substrates and products: cis-1,4-polyisoprene + n O2 -> ? (the enzyme cleaves cis-1,4-polyisoprene to a mixture of C20 and higher oligoisoprenoids) [Solimonas fluminis, Solimonas fluminis HR-BB]
Cofactors: heme (b-heme-containing protein with an oxidized, 5fold coordinated (open) heme centre) [Solimonas fluminis]
Inhibitors (-): Diethyl dithiocarbamate (almost complete inhibition (99%) at 1 mM) [Solimonas fluminis]; imidazole (about 50% residual activity at 1 mM) [Solimonas fluminis]; Pyridine (about 70% residual activity at 1 mM) [Solimonas fluminis]
Subunits: x * 44000, SDS-PAGE [Solimonas fluminis]
Cloning: expressed in Escherichia coli JM109 cells [Solimonas fluminis]
Purification: Strep-Tactin XT column chromatography and Superdex 200 gel filtration [Solimonas fluminis]

Altenhoff, A.L.; Thierbach, S.; Steinbuechel, A. In vitro studies on the degradation of common rubber waste material with the latex clearing protein (Lcp1VH2) of Gordonia polyisoprenivorans VH2 (2021), Biodegradation, 32, 113-125 .
Organisms: Gordonia polyisoprenivorans, Gordonia polyisoprenivorans VH2
Substrates and products: carbon black filled vulcanized rubber + O2 -> oligo(cis-1,4-isoprenoids) [Gordonia polyisoprenivorans, Gordonia polyisoprenivorans VH2]; isoprene rubber particles + O2 -> oligo(cis-1,4-isoprenoids) [Gordonia polyisoprenivorans, Gordonia polyisoprenivorans VH2]
Cofactors: heme [Gordonia polyisoprenivorans]
Cloning: expressed in Escherichia coli C41 cells [Gordonia polyisoprenivorans]
Purification: ammonium sulfate precipitation [Gordonia polyisoprenivorans]

Kasai, D. Poly(cis-1,4-isoprene)-cleavage enzymes from natural rubber-utilizing bacteria (2020), Biosci. Biotechnol. Biochem., 84, 1089-1097 .
Organisms: Gordonia polyisoprenivorans, Gordonia polyisoprenivorans VH2, Gordonia westfalica, Gordonia westfalica Kb1, Nocardia farcinica, Nocardia farcinica E1, Rhodococcus rhodochrous, Rhodococcus rhodochrous RPK1, Solimonas fluminis, Solimonas fluminis HR-BB, Streptomyces sp. K30
Natural substrates and products: cis-1,4-polyisoprene + n O2 -> ? [Streptomyces sp. K30, Rhodococcus rhodochrous, Gordonia westfalica, Gordonia polyisoprenivorans, Solimonas fluminis, Solimonas fluminis HR-BB, Rhodococcus rhodochrous RPK1, Gordonia westfalica Kb1, Gordonia polyisoprenivorans VH2]; cis-1,4-polyisoprene + n O2 -> n (4Z,8Z)-4,8-dimethyl-12-oxotrideca-4,8-dienal [Nocardia farcinica, Nocardia farcinica E1]
Cofactors: heme [Streptomyces sp. K30, Rhodococcus rhodochrous, Nocardia farcinica, Gordonia westfalica, Gordonia polyisoprenivorans, Solimonas fluminis]
Function: metabolism (the enzyme is essential for the poly(cis-1,4-isoprene) rubber utilization of its host strain) [Streptomyces sp. K30, Rhodococcus rhodochrous, Nocardia farcinica, Gordonia westfalica, Gordonia polyisoprenivorans, Solimonas fluminis]

Braga, S.P.; Dos Santos, A.P.; Paganini, T.; Barbosa, D.; Epamino, G.W.C.; Morais, C.; Martins, L.F.; Silva, A.M.; Setubal, J.C.; Vallim, M.A.; Pascon, R.C. First report of cis-1,4-polyisoprene degradation by Gordonia paraffinivorans (2019), Braz. J. Microbiol., 50, 1051-1062 .
Organisms: Gordonia paraffinivorans
Natural substrates and products: cis-1,4-polyisoprene + n O2 -> (not stated); cis-1,4-polyisoprene + n O2; comment, then products: MTZ041
Substrates and products: cis-1,4-polyisoprene + n O2 -> (not stated); cis-1,4-polyisoprene + n O2 -> MTZ041; natural rubber + O2 -> (not stated); natural rubber + O2 -> MTZ041; synthetic rubber + O2 -> (not stated); synthetic rubber + O2 -> MTZ041
Cofactors: heme
Subunits: x * 45000, calculated from amino acid sequence
Organism: Gordonia paraffinivorans; Gordonia paraffinivorans MTZ041

Vivod, R.; Andler, R.; Oetermann, S.; Altenhoff, A.L.; Seipel, N.; Holtkamp, M.; Hogeback, J.; Karst, U.; Steinbuechel, A. Characterization of the latex clearing protein of the poly(cis-1,4-isoprene) and poly(trans-1,4-isoprene) degrading bacterium Nocardia nova SH22a (2020), J. Gen. Appl. Microbiol., 65, 293-300 .
Organisms: Nocardia nova, Nocardia nova SH22a
Substrates and products: cis-1,4-polyisoprene + n O2 -> ? (the enzyme produces cis-oligo-isoprenoid molecules with a range of n = 4 (299 g/mol) to n = 37 (1423 g/mol) where n is equal to the number of isoprene units of the oligo-isoprenoid molecules) [Nocardia nova, Nocardia nova SH22a]; trans-1,4-polyisoprene + n O2 -> ? (the enzyme produces cis-oligo-isoprenoid molecules of n = 2 (231 g/mol) and n = 4 (299 g/mol) where n is equal to the number of isoprene units of the oligo-isoprenoid molecules) [Nocardia nova, Nocardia nova SH22a]
Cofactors: heme b [Nocardia nova]
Metals and ions: Fe2+ (metal cofactor) [Nocardia nova]
Inhibitors (-): 2,2'-bipyridyl (15% residual activity at 10 mM) [Nocardia nova]; disodium 4,5-dihydroxy-1,3-benzenedisulfonate (45% residual activity at 10 mM) [Nocardia nova]; EDTA (25% residual activity at 10 mM) [Nocardia nova]; ethylxanthate (46% residual activity at 10 mM) [Nocardia nova]; Phenanthroline (19% residual activity at 10 mM) [Nocardia nova]
Specific activity: 0.03 µmol/min/mg (at pH 7.0 and 30°C) [Nocardia nova]
Subunits: x * 40000, His6-tagged enzyme, SDS-PAGE [Nocardia nova]
pH optimum: 7 [Nocardia nova]
pH range: 6-7.5 (about 40% activity at pH 5.0, about 80% activity at pH 6.0-6.5, 100% activity at pH 7.0, about 70% activity at pH 7.5, about 30% activity at pH 8.0, no activity at pH 9.0 and 10.0) [Nocardia nova]
Temperature optimum: 30 °C [Nocardia nova]
Temperature range: 20-35 °C (about 65% activity at 20°C, about 68% activity at 25°C, 100% activity at 30°C, about 85% activity at 35°C, about 45% activity at 40°C) [Nocardia nova]
Cloning: expressed in Escherichia coli C41(DE3) cells [Nocardia nova]
Purification: HisTrap column chromatography [Nocardia nova]

Oetermann, S.; Jongsma, R.; Coenen, A.; Keller, J.; Steinbuechel, A. LcpRVH2 - regulating the expression of latex-clearing proteins in Gordonia polyisoprenivorans VH2 (2019), Microbiology, 165, 343-354 .
Organisms: Gordonia polyisoprenivorans, Gordonia polyisoprenivorans VH2
Natural substrates and products: cis-1,4-polyisoprene + n O2 -> ? [Gordonia polyisoprenivorans, Gordonia polyisoprenivorans VH2]
Cofactors: heme b [Gordonia polyisoprenivorans]
Cloning: expressed in Escherichia coli C41(DE3) cells [Gordonia polyisoprenivorans]

Enzyme: EC 1.13.11.87: endo-cleaving rubber dioxygenase.
Synonyms: GPOL_174p00150, GPOL_c48310, latex clearing protein, latex-clearing protein, Lcp, lcp1VH2, lcp2VH2, LcpK30, roxA, RoxB, rubber oxygenase, rubber oxygenase B
MetaCyc pathways: rubber degradation I; rubber degradation II
Braaz 2005, Protein: roxA (Q7X0P3)
Braaz 2005, Names used: roxA
Birke 2014, Protein: lcp (Q3L8N0)
Birke 2014, Names used: latex-clearing protein; Lcp
Birke 2015, Protein: lcp (Q3L8N0)
Birke 2015, Names used: latex clearing protein; Lcp
Birke 2017a, Protein: A0A1S6Q8F9
Birke 2017a, Names used: RoxB; rubber oxygenase B
Ibrahim 2006, Protein: lcp (Q1HUS3) [Nocardia farcinica, Nocardia farcinica E1]
Yikmis 2008, Protein: lcp (Q3L8N0)
Hiessl 2012, Protein: lcp2 (H6N4Z1) [Gordonia polyisoprenivorans, Gordonia polyisoprenivorans VH2]
Hiessl 2012, Names used: GPOL_174p00150 [Gordonia polyisoprenivorans]; GPOL_c48310 [Gordonia polyisoprenivorans]; latex-clearing protein [Gordonia polyisoprenivorans]; Lcp [Gordonia polyisoprenivorans]; lcp1VH2 [Gordonia polyisoprenivorans]; lcp2VH2 [Gordonia polyisoprenivorans]
Roether 2016, Protein: lcp (Q3L8N0)
Roether 2016, Names used: latex clearing protein; Lcp
Birke 2017b, Protein: A0A1S6Q8F9
Birke 2017b, Names used: RoxB
Birke 2018, Names used: RoxB [Rhizobacter gummiphilus]
Jendrossek 2019, Names used: latex clearing protein [Rhodococcus rhodochrous, Nocardia farcinica, Gordonia polyisoprenivorans, Streptomyces sp. K30]; Lcp [Rhodococcus rhodochrous, Nocardia farcinica, Gordonia polyisoprenivorans, Streptomyces sp. K30]; RoxB [Rhizobacter gummiphilus]; rubber oxygenase B [Rhizobacter gummiphilus]
Watcharakul 2016, Protein: A0A165QBG6 [Rhodococcus rhodochrous, Rhodococcus rhodochrous RPK1]
Watcharakul 2016, Names used: latex clearing protein [Rhodococcus rhodochrous]; Lcp [Rhodococcus rhodochrous]
Linh 2017, Protein: lcp (Q1HUS3) [Nocardia farcinica, Nocardia farcinica DSM 43665T]
Roether 2017, Protein: lcp (Q3L8N0) [Streptomyces sp. K30]; A0A1S6Q8F9 [Xanthomonas sp. 35Y]
Roether 2017, Names used: latex-clearing protein [Streptomyces sp. K30]; Lcp [Streptomyces sp. K30]; LcpK30 [Streptomyces sp. K30]; RoxB [Xanthomonas sp. 35Y]; rubber oxygenase [Xanthomonas sp. 35Y]
Yikmis 2012, Protein: lcp (Q3L8N0)
Yikmis 2012, Names used: latex-clearing protein; Lcp
Ilcu 2017, Protein: lcp (Q3L8N0)
Ilcu 2017, Names used: latex clearing protein; Lcp; rubber oxygenase
Birke 2019, Names used: latex-clearing protein [Solimonas fluminis]; Lcp protein [Solimonas fluminis]; polyisoprene-cleaving rubber oxygenase [Solimonas fluminis]
Altenhoff 2021, Names used: latex clearing protein [Gordonia polyisoprenivorans]; Lcp1 [Gordonia polyisoprenivorans]; rubber oxidizing protein [Gordonia polyisoprenivorans]
Kasai 2020, Protein: lcp (B2KPH0) [Gordonia polyisoprenivorans, Gordonia polyisoprenivorans VH2]; lcp (B2KPH1) [Gordonia westfalica, Gordonia westfalica Kb1]; lcp (Q1HUS3) [Nocardia farcinica, Nocardia farcinica E1]; A0A165QBG6 [Rhodococcus rhodochrous, Rhodococcus rhodochrous RPK1]; lcp (Q3L8N0) [Streptomyces sp. K30]
Kasai 2020, Names used: latex-clearing protein [Streptomyces sp. K30, Rhodococcus rhodochrous, Nocardia farcinica, Gordonia polyisoprenivorans, Solimonas fluminis]; Lcp [Streptomyces sp. K30, Rhodococcus rhodochrous, Nocardia farcinica, Gordonia polyisoprenivorans, Solimonas fluminis]
Braga 2019, Names used: latex clearing protein; Lcp
Vivod 2020, Names used: latex-clearing protein [Nocardia nova]; Lcp [Nocardia nova]
Oetermann 2019, Names used: latex-clearing protein [Gordonia polyisoprenivorans]; Lcp2 [Gordonia polyisoprenivorans]